Pathway figure: Core mechanism of autophagy and related kinases affect the signaling pathway
Paper: Targeting kinases that regulate programmed cell death: a new therapeutic strategy for breast cancer. Yun Hong, et al. J Transl Med. 2025;23(NA). PMC11995514, F4
Automatic matches of the figure's words to Homo sapiens gene names (unchecked): BMX, PLK1, PIM2, SYK, ATG10, ATG7, ATG3, ULK1, ATG13, ATG101, ATG12, ATG5, STAT3, EGFR

Caption: The core mechanism of autophagy and related kinases affect the signaling pathway. Autophagy is initiated by energy stress signals from AMPK, which ultimately activate VPS34. The VPS34 complex generates PI3P on the membrane, facilitating the recruitment and assembly of the ubiquitin-like coupling system. During the lipidation of LC3, ATG7, ATG3, and the ATG5-ATG12-ATG16L complexes function as ubiquitin enzymes, which can load cargo receptors such as SQSTM1/P62 and NBR. The transport of autophagosomes and late endosomes/lysosomes is closely coordinated with the recruitment of binding factors; HOPS complexes can be recruited by ARL8 or the ORP1L-RAB7-RILP complex, thereby achieving the coupling of anterograde and retrograde transport as well as fusion events. The PKC isoenzyme PKCε is associated with autophagy, and its deletion mitigates the increase in autophagy induced by the depletion of Raptor and Rictor. Conversely, overexpression of PKCε in MCF-7 cells leads to the activation of mTORC1 and an increase in LC3-I, LC3-II, and p62 levels. PLK1 may represent a crucial therapeutic target for radiosensitized breast cancer. PIM2 directly phosphorylates TSC2 at Ser1798, thereby inhibiting TSC2’s action at mTORC1. In MCF-7 cells, the overexpression of GSK-3α/β activates mTORC1 and inhibits autophagy through the phosphorylation of Ser859 on Raptor, resulting in decreased phosphorylation of p70S6K1 and ULK1, alongside increased autophagic flux. Non-classical activation of MEK/ERK may also modulate beclin-1 expression to stimulate autophagy. KIN-281 inhibits MELK and BMX. Pharmacological inhibition of SYK may provide a unique therapeutic strategy to limit the metastatic progression of breast cancer. Additionally, DEPTOR, induced following Her2 inactivation, not only promotes autophagy but may also mediate cell proliferation, survival, and drug resistance. Thus, the inhibition of mTOR by DEPTOR could contribute to the therapeutic effects observed when targeting nuclear Her2. (Red: Tyrosine kinase; Yellow: Serine-threonine kinases; Blue: Lipid kinase.)
